Regulon: ykkC-yxkD regulon
Species: Clostridium sp. OhILAs
Database: RegPrecise 3
Biological process: Multidrug resistance
Regulator family: RF00442
Regulog: ykkC-yxkD - Clostridiaceae
Regulator type: RNA regulatory element
Size: 3 genes in 2 operons
Method: comparative genomics reconstruction; positions are relative to the first gene's start codon

Regulated operons:
Operon pbuO
  Element: GAAAGTGTACCTAGG... at -188 (score 69.2)
  pbuO (Clos_0535): xanthine/uracil permease family protein
Operon COG3382-COG731
  Element: TTTAAGTTTTCTAGG... at -157 (score 77.3)
  COG3382 (Clos_1298): Solo B3/4 domain (OB-fold DNA/RNA-binding) of Phe-aaRS-beta
  COG731 (Clos_1299): Putative Fe-S oxidoreductase
